FUS (FUS DNA/RNA binding protein)
Homo sapiens, TRRUST v2

Content: regulatory links found by sentence-based text mining and checked by hand

Activated targets (1):
- DDIT3 (DNA damage inducible transcript 3): PMID 11162437

Repressed targets (1):
- MDM2 (MDM2 proto-oncogene): PMID 17234782

Targets, direction not stated (2):
- KLK3 (kallikrein related peptidase 3): PMID 21909421
- AR (androgen receptor): PMID 21909421
